Pathway figure: Next steps for clinical translation of adenosine pathway inhibition in cancer immunotherapy
Paper: Next steps for clinical translation of adenosine pathway inhibition in cancer immunotherapy. Ryan C. Augustin, et al. J Immunother Cancer. 2022;10(2):e004089. PMC8830302, F1
Candidate Homo sapiens genes, from OCR of the figure and alias matching: HIF1A, CTLA4, LAG3, FOXP3, IFNG
Candidate Mus musculus genes, from OCR of the figure and alias matching: Hif1a, Ctla4, Lag3, Foxp3, Ifng

Caption: Adenosine-mediated modulation of immune cell function in the tumor microenvironment. IFN, interferon; IL, interleukin.
